Ligand: Cd99
Organism: Mus musculus
Protein name: CD99 antigen

Receptors in cell-cell communication lists:
- Cd99 (CD99 antigen): listed by Baccin 2020, CellChatDB v2; CD99 signalling; cell-cell contact; KEGG: mmu04514; membrane ligand; curators' verdict: correct
- Pilra (Paired immunoglobulin-like type 2 receptor alpha): listed by CellChatDB v2, ConnectomeDB2025; CD99 signalling; cell-cell contact; PMID 18234675
- Pilrb1: listed by CellChatDB v2, ConnectomeDB2025; CD99 signalling; cell-cell contact; PMID 18234675
- Pilrb2 (Paired immunoglobulin-like type 2 receptor beta-2): listed by CellChatDB v2; CD99 signalling; cell-cell contact; PMID 18234675